Reaction: glycine:acceptor oxidoreductase (cyanide-forming)
KEGG reaction R00374

Equation:
Glycine + 2 Acceptor <=> Cyanide ion + CO2 + 2 Reduced acceptor + H+

Compounds:
- CO2 (C00011, CO2)
- Acceptor (C00028)
- Reduced acceptor (C00030)
- Glycine (C00037, C2H5NO2)
- H+ (C00080, H)
- Cyanide ion (C00177, CN)

Enzymes:
- glycine dehydrogenase (cyanide-forming) (EC 1.4.99.5)

Orthologs:
- hydrogen cyanide synthase HcnA (hcnA, K10814)
- hydrogen cyanide synthase HcnB (hcnB, K10815)
- hydrogen cyanide synthase HcnC (hcnC, K10816)

References:
- 1  [PMID:9620970] Laville J, Blumer C, Von Schroetter C, Gaia V, Defago G, Keel C, Haas D. Characterization of the hcnABC gene cluster encoding hydrogen cyanide synthase and anaerobic regulation by ANR in the strictly aerobic biocontrol agent Pseudomonas fluorescens CHA0. J. Bacteriol. 180 (1998) 3187-96.
